Reaction: trans-4-hydroxy-L-prolyl-[protein] + UDP-beta-L-arabinofuranose = O-(beta-L-arabinofuranosyl)-trans-4-hydroxy-L-prolyl-[protein] + UDP
Not balanced or not checked.

The same reaction in each source database:
- Rhea: trans-4-hydroxy-L-prolyl-[protein] + UDP-beta-L-arabinofuranose = O-(beta-L-arabinofuranosyl)-trans-4-hydroxy-L-prolyl-[protein] + UDP + H(+)

Names: hydroxyproline O-arabinosyltransferase
EC numbers: 2.4.2.58 (hydroxyproline O-arabinosyltransferase)
Source identifiers: Rhea 49472
MetaNetX MNXR169374
